Fusaric acid (cpd07035) in ModelSEED biochemistry

formula C10H12NO2, charge -1, mass 178.0; SMILES CCCCc1ccc(C(=O)[O-])nc1; InChIKey DGMPVYSXXIOGJY-UHFFFAOYSA-M

Synonyms: 5-butyl-2-pyridinecarboxylic acid; 5-butylpicolinic acid; fusarate

KEGG C10146; MetaCyc CPD-18031

Formed in:
- methyl fusarate => Fusaric acid (rxn41898)
- NH3 + Oxaloacetate + CPD-18035 <=> 3 H2O + Fusaric acid + ACP (rxn43918)
Consumed in:
- Fusaric acid <=> 2 H+ + 9,10-dehydrofusarate (rxn42438)
- Fusaric acid => fusarinolate (rxn45888)